Prednisolone acetate (JP18/USP/INN)
KEGG drug D00980
Also called: Econopred (TN); Pred forte (TN)

## Properties
- Formula: C23H30O6
- Exact mass: 402.2042
- Mol weight: 402.48

## Efficacy
- Anti-inflammatory, Glucocorticoid receptor agonist

## Targets
- NR3C1 (GR)

## Pathways of the targets
- Neuroactive ligand-receptor interaction (hsa04080)

## Class
- Anti-inflammatory
- DG01955  Corticosteroid
- DG02068  Glucocorticoid

## Classification
- Anatomical Therapeutic Chemical (ATC) classification > A ALIMENTARY TRACT AND METABOLISM > A01 STOMATOLOGICAL PREPARATIONS > A01A STOMATOLOGICAL PREPARATIONS > A01AC Corticosteroids for local oral treatment > A01AC04 Prednisolone
- Anatomical Therapeutic Chemical (ATC) classification > A ALIMENTARY TRACT AND METABOLISM > A07 ANTIDIARRHEALS, INTESTINAL ANTIINFLAMMATORY/ANTIINFECTIVE AGENTS > A07E INTESTINAL ANTIINFLAMMATORY AGENTS > A07EA Corticosteroids acting locally > A07EA01 Prednisolone
- Anatomical Therapeutic Chemical (ATC) classification > C CARDIOVASCULAR SYSTEM > C05 VASOPROTECTIVES > C05A AGENTS FOR TREATMENT OF HEMORRHOIDS AND ANAL FISSURES FOR TOPICAL USE > C05AA Corticosteroids > C05AA04 Prednisolone
- Anatomical Therapeutic Chemical (ATC) classification > D DERMATOLOGICALS > D07 CORTICOSTEROIDS, DERMATOLOGICAL PREPARATIONS > D07A CORTICOSTEROIDS, PLAIN > D07AA Corticosteroids, weak (group I) > D07AA03 Prednisolone
- Anatomical Therapeutic Chemical (ATC) classification > D DERMATOLOGICALS > D07 CORTICOSTEROIDS, DERMATOLOGICAL PREPARATIONS > D07X CORTICOSTEROIDS, OTHER COMBINATIONS > D07XA Corticosteroids, weak, other combinations > D07XA02 Prednisolone
- Anatomical Therapeutic Chemical (ATC) classification > H SYSTEMIC HORMONAL PREPARATIONS, EXCL. SEX HORMONES AND INSULINS > H02 CORTICOSTEROIDS FOR SYSTEMIC USE > H02A CORTICOSTEROIDS FOR SYSTEMIC USE, PLAIN > H02AB Glucocorticoids > H02AB06 Prednisolone
- Anatomical Therapeutic Chemical (ATC) classification > R RESPIRATORY SYSTEM > R01 NASAL PREPARATIONS > R01A DECONGESTANTS AND OTHER NASAL PREPARATIONS FOR TOPICAL USE > R01AD Corticosteroids > R01AD02 Prednisolone
- Anatomical Therapeutic Chemical (ATC) classification > S SENSORY ORGANS > S01 OPHTHALMOLOGICALS > S01B ANTIINFLAMMATORY AGENTS > S01BA Corticosteroids, plain > S01BA04 Prednisolone
- Anatomical Therapeutic Chemical (ATC) classification > S SENSORY ORGANS > S01 OPHTHALMOLOGICALS > S01C ANTIINFLAMMATORY AGENTS AND ANTIINFECTIVES IN COMBINATION > S01CB Corticosteroids/antiinfectives/mydriatics in combination > S01CB02 Prednisolone
- Anatomical Therapeutic Chemical (ATC) classification > S SENSORY ORGANS > S02 OTOLOGICALS > S02B CORTICOSTEROIDS > S02BA Corticosteroids > S02BA03 Prednisolone
- Anatomical Therapeutic Chemical (ATC) classification > S SENSORY ORGANS > S03 OPHTHALMOLOGICAL AND OTOLOGICAL PREPARATIONS > S03B CORTICOSTEROIDS > S03BA Corticosteroids > S03BA02 Prednisolone
- USP drug classification > Hormonal Agents, Stimulant/Replacement/Modifying (Adrenal) > Prednisolone
- USP drug classification > Ophthalmic Agents > Ophthalmic Anti-inflammatories > Glucocorticoids, Ophthalmic > Prednisolone
- Therapeutic category of drugs in Japan > 1  Agents affecting nervous system and sensory organs > 13  Agents affecting sensory organs > 131  Ophthalmic agents > 1315  Ophthalmic cortisones
- Classification of Japanese OTC drugs > Agents for  urogenital organs and anus > 30 Hemorrhoid drugs for external use
- Classification of Japanese OTC drugs > Agents for integumentary system > 57 Analgesic, antipruritic, astringent, and anti-inflammatory remedies (incl. gel patches)
- Risk category of Japanese OTC drugs > Designated second-class OTC drugs > Inorganic and organic chemicals > Prednisolone acetate
- Risk category of Japanese OTC drugs > Second-class OTC drugs > Inorganic and organic chemicals > Prednisolone acetate
- Drug groups > Anti-inflammatory > DG01955  Corticosteroid > DG02068  Glucocorticoid > DG00093  Prednisolone
- Drug classes > Anti-inflammatory > DG01955  Corticosteroid
- Target-based classification of drugs > Nuclear receptors > Estrogen like receptors > 3-Ketosteroid receptor > NR3C1 (GR)
- Drugs listed in the Japanese Pharmacopoeia > Chemicals

## Comment
- Same as: C08180
- Therapeutic category: 1315
- ATC code: A01AC04 A07EA01 C05AA04 D07AA03 D07XA02 H02AB06 R01AD02 S01BA04 S01CB02 S02BA03 S03BA02
- Chemical structure group: DG00093
- Product (DG00093): D00472<JP/US> D00980<JP/US> D00981<JP/US> D01239<JP> D03301<JP>
- Product (mixture): D11699<US>

## Cross-references
- CAS: 52-21-1
- PubChem: 7848043
- LigandBox: D00980
- NIKKAJI: J4.129G
